Caption: Putative regulatory network of TaMATEs under the treatment of Al3+ in the wheat. ART1, Al resistance transcription factor; CEM, citrate exuding motif; TaMATEs represent the upregulation of TaMATE genes; represents the possible pathway for Al-citrate transfer by TaMATEs; represents Al-citrate transferred from root to leaf; represents the citrate; represents Al-citrate.
Paper: Genome-Wide Identification and Characterisation of Wheat MATE Genes Reveals Their Roles in Aluminium Tolerance. Wenjing Duan, et al. Int J Mol Sci. 2022 Apr;23(8):4418. PMC9030646, F9
Pathway figure: Genome-Wide Identification and Characterisation of Wheat MATE Genes Reveals Their Roles in Aluminium Tolerance
